Pathway: L-proline biosynthesis
Organism: Mycobacterium leprae (strain TN)

Class: Amino-acid biosynthesis

Sub-pathway: L-glutamate 5-semialdehyde from L-glutamate
Step 1 of 2: Glutamate 5-kinase, gene proB (ML1464), UniProt Q9CBZ5, EC 2.7.2.11
  L-glutamate + ATP = L-glutamyl 5-phosphate + ADP [RHEA:14877]
  Location: Cytoplasm
  Function: Catalyzes the transfer of a phosphate group to glutamate to form L-glutamate 5-phosphate.
  Evidence for the pathway: by sequence model
Step 2 of 2: Gamma-glutamyl phosphate reductase, gene proA (ML1458), UniProt Q9CBZ7, EC 1.2.1.41
  L-glutamate 5-semialdehyde + phosphate + NADP(+) = L-glutamyl 5-phosphate + NADPH + H(+) [RHEA:19541]
  Location: Cytoplasm
  Evidence for the pathway: by sequence model

Sub-pathway: L-proline from L-glutamate 5-semialdehyde
Step 1 of 1: Pyrroline-5-carboxylate reductase, gene proC (ML2430), UniProt P46725, EC 1.5.1.2
  L-proline + NADP(+) = (S)-1-pyrroline-5-carboxylate + NADPH + 2 H(+) [RHEA:14109]
  L-proline + NAD(+) = (S)-1-pyrroline-5-carboxylate + NADH + 2 H(+) [RHEA:14105]
  Location: Cytoplasm
  Function: Catalyzes the reduction of 1-pyrroline-5-carboxylate (PCA) to L-proline.
  Evidence for the pathway: by sequence model
